Relations of Homo sapiens HMGCL in PathBank, through Pathway Commons
The pairs below are inferred automatically from reactions and complexes. Any citations are for those, not for the pair itself.

HMGCL catalyses a step that precedes the step catalysed by CRAT [PMID 3759988, 7829107, 8027038, 11111079, 11129331, 12526798]; CS [PMID 6824331, 8440722, 9792662, 9809442, 9933076, 11129331 and 4 more]; GCAT [PMID 8027038, 10712613, 11129331]; HADHA; HADHB [PMID 7649996, 7775433, 7923814, 9469587, 9568246, 9819701 and 7 more].